Target: hsa-miR-373*
Organism: Homo sapiens
Identifier: MIMAT0000725

Regulation collected from pathway and interaction resources:
- TWIST1 (Twist-related protein 1) induces transcription of hsa-miR-373* [TransmiR; PMID 20154725, 26196741]
- CREB1 (Cyclic AMP-responsive element-binding protein 1) induces transcription of hsa-miR-373* [TransmiR; PMID 23857777]
- CTNNB1 (Catenin beta-1) induces transcription of hsa-miR-373* [TransmiR; PMID 22020335]
- HIF1A (Hypoxia-inducible factor 1-alpha) induces transcription of hsa-miR-373* [TransmiR; PMID 20154725]
- LEF1 (Lymphoid enhancer-binding factor 1) induces transcription of hsa-miR-373* [TransmiR; PMID 22020335]
- MBD2 (Methyl-CpG-binding domain protein 2) regulates transcription of hsa-miR-373* [TransmiR; PMID 22876037]
- MYC (Myc proto-oncogene protein) induces transcription of hsa-miR-373* [TransmiR; PMID 21059911]
- SP1 (Transcription factor Sp1) induces transcription of hsa-miR-373* [TransmiR; PMID 27881653]